MNXR162004: Phospholipid: diacylglycerol acyltransferase (16:0/16:1(9Z)/16:1(9Z))

Reaction: 1,2-Diacyl-sn-glycerol(16:0/16:1(9Z)) (MNXM1091511) + Phosphatidylethanolamine(16:0/16:1(9Z)) (MNXM1093846) = Triacylglycerol (16:0/16:1(9Z)/16:1(9Z)) (MNXM1094177) + 1-hexadecanoyl-sn-glycero-3-phosphoethanolamine (MNXM32511)
Not balanced or not checked.
Compounds:
- 1,2-Diacyl-sn-glycerol(16:0/16:1(9Z)) (MNXM1091511; biggM:12dgr1601619Z)
- Phosphatidylethanolamine(16:0/16:1(9Z)) (MNXM1093846; biggM:pe1601619Z)
- Triacylglycerol (16:0/16:1(9Z)/16:1(9Z)) (MNXM1094177; biggM:tag1601619Z1619Z)
- 1-hexadecanoyl-sn-glycero-3-phosphoethanolamine (MNXM32511; chebi:73004), C21H44NO7P, charge 0, SMILES CCCCCCCCCCCCCCCC(=O)OC[C@@H](O)COP(=O)([O-])OCC[NH3+]

The same reaction in each source database:
- BiGG PLDAGAT_PALM_HDE_HDE_PE_10_c (Phospholipid: diacylglycerol acyltransferase (16:0/16:1(9Z)/16:1(9Z))): 1-Acyl-sn-glycero-3-phosphoethanolamine (n-C16:0) + Triacylglycerol (16:0/16:1(9Z)/16:1(9Z)) = 1,2-Diacyl-sn-glycerol(16:0/16:1(9Z)) + Phosphatidylethanolamine(16:0/16:1(9Z))
